Organism: Homo sapiens

Regulation collected from pathway and interaction resources:
NTF4 (Neurotrophin-4) activates [this gene product] [HINT, IntAct, SPIKE, Wang; PMID 10631974, 29997244, 8241191, 25241761, 16189514, 7703225]
NTRK2 ([this gene product]/NT-3 growth factors receptor) acts on [this gene product] [AlzPathway, BioGRID, CellCall, DIP, HINT, HPMR, HPRD, Lit-BM-17, PhosphoPoint, Wang; PMID 9775403, 21651720, 9312147, 11855816, 7644540]
NTF3 (Neurotrophin-3) activates [this gene product] [BioGRID, DIP, HINT, HPRD, SPIKE, Wang; PMID 7703225, 33961781, 8241191, 17145710]
MBTPS1 (Membrane-bound transcription factor site-1 protease) acts on [this gene product] [HPRD, HPRD-phos; PMID 11152678, 9990022]
CHEK2 (Serine/threonine-protein kinase Chk2) acts on [this gene product] [PhosphoSite, iPTMnet; PMID 23712400]
POU4F3 (POU domain, class 4, transcription factor 3) activates [this gene product] [SPIKE; PMID 15465029]
Signalling regulators without a cited paper, each activates [this gene product]: ADAM17, CNTF, ERVW-1, FGF13, MAPK3, MC4R, MMP3, MMP7, PLG, POMC, TNF [Wang]
Signalling regulators without a cited paper, each inhibits [this gene product]: HTT [SPIKE]; SYT4, TGM1 [Wang]
CREB1 (Cyclic AMP-responsive element-binding protein 1) induces transcription of [this gene product] [DoRothEA-A, ExTRI, GEREDB, KEGG, NTNU.Curated, SIGNOR, TRRUST, DoRothEA confidence A; PMID 11377882, 11719924, 14735135, 16337876, 17164818, 17456785, 17599098, 18063565, 19046370, 19712055, 20100784, 21335064, 21677163, 22179316, 23946409, 25031400, 32603820, 9581763, 9581764]
REST (RE1-silencing transcription factor) represses transcription of [this gene product] [ENCODE-proximal, ExTRI, HOCOMOCO, JASPAR, KEGG, NTNU.Curated, Pavlidis2021, ReMap, SIGNOR, TRRUST, DoRothEA confidence A; PMID 11779185, 17041593, 18075316, 18518926, 20126541, 21832040, 23145961, 23151521]
CARF (Calcium-responsive transcription factor) induces transcription of [this gene product] [ExTRI, GOA; PMID 11832218, 11832226, 20519520, 20523734, 21565403]
NFKB1 complex induces transcription of [this gene product] [ExTRI, HTRI; PMID 15272146, 17727632, 18226221]
NFKB1+NFKB2 complex induces transcription of [this gene product] [ExTRI, HTRI; PMID 15272146, 17727632, 18226221]
NFKB1+REL complex induces transcription of [this gene product] [ExTRI, HTRI; PMID 15272146, 17727632, 18226221]
NFKB1+RELA complex induces transcription of [this gene product] [ExTRI, HTRI; PMID 15272146, 17727632, 18226221]
NFKB1+RELB complex induces transcription of [this gene product] [ExTRI, HTRI; PMID 15272146, 17727632, 18226221]
NFKB2 complex induces transcription of [this gene product] [ExTRI, HTRI; PMID 15272146, 17727632, 18226221]
NFKB2+REL complex induces transcription of [this gene product] [ExTRI, HTRI; PMID 15272146, 17727632, 18226221]
NFKB2+RELA complex induces transcription of [this gene product] [ExTRI, HTRI; PMID 15272146, 17727632, 18226221]
NFKB2+RELB complex induces transcription of [this gene product] [ExTRI, HTRI; PMID 15272146, 17727632, 18226221]
REL complex induces transcription of [this gene product] [ExTRI, HTRI; PMID 15272146, 17727632, 18226221]
RELA complex induces transcription of [this gene product] [ExTRI, HTRI; PMID 15272146, 17727632, 18226221]
RELA+RELB complex induces transcription of [this gene product] [ExTRI, HTRI; PMID 15272146, 17727632, 18226221]
RELB complex induces transcription of [this gene product] [ExTRI, HTRI; PMID 15272146, 17727632, 18226221]
REL+RELA complex induces transcription of [this gene product] [ExTRI, HTRI; PMID 15272146, 17727632, 18226221]
REL+RELB complex induces transcription of [this gene product] [ExTRI, HTRI; PMID 15272146, 17727632, 18226221]
MECP2 (Methyl-CpG-binding protein 2) represses transcription of [this gene product] [SIGNOR; PMID 14593183, 18599437]
ANKRD11 (Ankyrin repeat domain-containing protein 11) induces transcription of [this gene product] [SIGNOR; PMID 29274743]
AR (Androgen receptor) regulates transcription of [this gene product] [HTRIdb; PMID 20610535]
HDAC1+HDAC2+MECP2+SIN3A complex represses transcription of [this gene product] [SIGNOR; PMID 14593184]
KDM5C (Lysine-specific demethylase 5C) represses transcription of [this gene product] [SIGNOR; PMID 31691806]
NR3C1 (Glucocorticoid receptor) induces transcription of [this gene product] [ExTRI, GEREDB, NTNU.Curated; PMID 12853419]
POU4F3 (POU domain, class 4, transcription factor 3) induces transcription of [this gene product] [GOA; PMID 15465029]
RCOR1 (REST corepressor 1) induces transcription of [this gene product] [Pavlidis2021; PMID 18075316]
RELA (Transcription factor p65) induces transcription of [this gene product] [HOCOMOCO, HTRI, HTRIdb, DoRothEA confidence C; PMID 18226221]
SOX11 (Transcription factor SOX-11) induces transcription of [this gene product] [ExTRI, NTNU.Curated; PMID 22331573]
SOX2 (Transcription factor SOX-2) induces transcription of [this gene product] [Pavlidis2021; PMID 25825708]
Transcription factors without a cited paper, each represses transcription of [this gene product]: HDAC1+RCOR1+SIN3A, HDAC2+RCOR1+SIN3A [KEGG-MEDICUS]
hsa-miR-204-5p targets the mRNA of [this gene product] [miRTarBase; PMID 23285024, 25962115, 35158801]
hsa-miR-10a-5p targets the mRNA of [this gene product] [miRTarBase; PMID 28112253, 32291635]
hsa-miR-182-5p targets the mRNA of [this gene product] [miRTarBase; PMID 23704927, 25955435]
hsa-miR-210-3p targets the mRNA of [this gene product] [miRTarBase; PMID 19826008, 26708520]
hsa-miR-1-3p targets the mRNA of [this gene product] [miRTarBase, miRecords; PMID 14697198]
hsa-miR-1-5p targets the mRNA of [this gene product] [miRTarBase; PMID 27381812]
hsa-miR-132 targets the mRNA of [this gene product] [miRTarBase; PMID 23704927]
hsa-miR-134-5p targets the mRNA of [this gene product] [miRTarBase; PMID 38579169]
hsa-miR-155-5p targets the mRNA of [this gene product] [miRTarBase; PMID 33511575]
hsa-miR-16 targets the mRNA of [this gene product] [miRTarBase; PMID 24026226]
hsa-miR-202-3p targets the mRNA of [this gene product] [miRTarBase; PMID 32425535]
hsa-miR-22-3p targets the mRNA of [this gene product] [miRTarBase; PMID 21168126]
hsa-miR-30a-5p targets the mRNA of [this gene product] [miRTarBase; PMID 18632683]
microRNAs without a cited paper, each targets the mRNA of [this gene product]: hsa-let-7d, hsa-miR-181a-5p [miR2Disease]
Small molecules without a cited paper, each acts on [this gene product]: 104741, 31703, 3385, 36314, 387447, 448537, 457193, 5978, 60700 [CancerDrugsDB]
Cleavage at Thr57 by MBTPS1 [HPRD; PMID 11152678, 9990022]
Phosphorylation at Thr62 by CHEK2 [PhosphoSite]
Cleavage at Thr65 by MBTPS1 [HPRD; PMID 9990022]
Phosphorylation at Thr144 by CHEK2 [PhosphoSite]
Binding partners, no direction known: CREB3 [KEGG]

Intercellular roles and location: extracellular, intracellular, ligand, secreted, transmembrane, transmembrane predicted
SIGNOR pathways: Dopaminergic Synapse; GABAergic synapse 
NetPath pathways: Brain-derived neurotrophic factor ([this gene product])
SignaLink pathways: Receptor tyrosine kinase

Target: BDNF
Identifier: P23560
Protein name: Neurotrophic factor BDNF precursor form